Ortholog: multicomponent K+:H+ antiporter subunit D
KEGG ortholog K05561
Symbol: phaD

Functional classification:
- KEGG Orthology (KO) > Brite Hierarchies > Protein families: signaling and cellular processes > Transporters
- Transporters > Other transporters > Electrochemical potential-driven transporters

Genes in model organisms:
- Pseudomonas aeruginosa PAO1: PA1056

Cross-references:
- COG: COG0651
- TC: 2.A.63.1

References:
- Yamaguchi T et al. pH-dependent regulation of the multi-subunit cation/proton antiporter Pha1 system from Sinorhizobium meliloti. Microbiology 155:2750-6 (2009) PMID:19460820
- Putnoky P et al. The pha gene cluster of Rhizobium meliloti involved in pH adaptation and symbiosis encodes a novel type of K+ efflux system. Mol Microbiol 28:1091-101 (1998) PMID:9680201
